# SFR1 (SWI5 dependent homologous recombination repair protein 1)

Organism: Homo sapiens
Source: CollecTRI2
Regulator class: transcription cofactor
Content: signed links from curated resources and from text mining of abstracts (ExTRI2); counts in brackets are statements of an increase or a decrease

Activated targets (1):
- RAD51 (RAD51 recombinase): ExTRI2 (2 up, 0 down); PMID 15620352, 24078249, 30297419
